Type: protein
Organism: Homo sapiens

Targets:
[this protein] up-regulates the quantity of 17beta-estradiol (small molecule) by chemical modification. PMID 8994190
[this protein] up-regulates the quantity of estrone (small molecule) by chemical modification. PMID 8994190

Regulator: HSD17B1
Identifier: P14061
Protein name: 17-beta-hydroxysteroid dehydrogenase type 1